MNXR184748: reaction in the MetaNetX namespace

Reaction: L-tyrosine-S-[NovH protein] (MNXM148321) + O2 (MNXM735438) + NADPH (MNXM738702) = NADP(+) (MNXM5) + H2O (WATER)
Not balanced or not checked.
Compounds:
- L-tyrosine-S-[NovH protein] (MNXM148321; metacycM:Tyr-S-NovH), C23H35N4O10PS*2, charge 0, SMILES [*]N[C@@H](COP(=O)([O-])OCC(C)(C)[C@@H](O)C(=O)NCCC(=O)NCCSC(=O)[C@@H]([NH3+])CC1=CC=C(O)C=C1)C([*])=O
- O2 (MNXM735438; chebi:15379), O2, charge 0, SMILES O=O
- NADPH (MNXM738702; chebi:57783), C21H26N7O17P3, charge -4, SMILES NC(=O)C1=CN([C@@H]2O[C@H](COP(=O)([O-])OP(=O)([O-])OC[C@H]3O[C@@H](N4C=NC5=C4N=CN=C5N)[C@H](OP(=O)([O-])[O-])[C@@H]3O)[C@@H](O)[C@H]2O)C=CC1
- NADP(+) (MNXM5; chebi:58349), C21H25N7O17P3, charge -3, SMILES NC(=O)C1=CC=C[N+]([C@@H]2O[C@H](COP(=O)([O-])OP(=O)([O-])OC[C@H]3O[C@@H](N4C=NC5=C4N=CN=C5N)[C@H](OP(=O)([O-])[O-])[C@@H]3O)[C@@H](O)[C@H]2O)=C1
- H2O (WATER; mnx:WATER), H2O, charge 0, SMILES [H]O[H]

The same reaction in each source database:
- ModelSEED rxn42679: NADPH + O2 + H+ + Tyr-S-NovH = H2O + NADP
